Type: protein
Organism: Homo sapiens

Curated causal relations that act on it:
PDE4DIP (Myomegalin) up-regulates [this protein] by binding.
  Evidence (PMID 21569246; Homo sapiens): Mmgl acts as a dual-specific akap by anchoring pka regulatory isoforms r1a and r2a.

CDK16 (Cyclin-dependent kinase 16) up-regulates the activity of [this protein] by phosphorylation at Ser83 (DSREDEIsPPPPNPV).
  Evidence (PMID 25605337; Homo sapiens, HeLa cell): PCTK1 regulates spindle orientation in a kinase-dependent manner. Phosphoproteomic analysis together with an RNA interference screen revealed that PCTK1 regulates spindle orientation through phosphorylation of Ser83 on KAP0, a regulatory subunit of protein kinase A (PKA)

CDK2 (Cyclin-dependent kinase 2) up-regulates [this protein] by phosphorylation at Ser83 (DSREDEIsPPPPNPV); acting in CyclinE/CDK2.
  Evidence (PMID 16582606; Homo sapiens): In this context, we have identified rialpha as a novel substrate for the g(1)/s-cyclin-dependent kinase, cdk2/cyclin e, and found that rialpha is specifically phosphorylated at the serine residue.

CyclinE/CDK2 (complex: CCNE2, CDK2) up-regulates [this protein] by phosphorylation at Ser83 (DSREDEIsPPPPNPV).
  Evidence (PMID 16582606; Homo sapiens, MCF-7 cell): In this context, we have identified rialpha as a novel substrate for the g(1)/s-cyclin-dependent kinase, cdk2/cyclin e, and found that rialpha is specifically phosphorylated at the serine residue.

CyclinY/CDK16 (complex: CDK16, CCNY) up-regulates the activity of [this protein] by phosphorylation at Ser83 (DSREDEIsPPPPNPV).
  Evidence (PMID 25605337; Homo sapiens, HeLa cell): PCTK1 regulates spindle orientation in a kinase-dependent manner. Phosphoproteomic analysis together with an RNA interference screen revealed that PCTK1 regulates spindle orientation through phosphorylation of Ser83 on KAP0, a regulatory subunit of protein kinase A (PKA)

PRKG1 (cGMP-dependent protein kinase 1) up-regulates the activity of [this protein] by phosphorylation at Ser101 (RRRRGAIsAEVYTEE).
  Evidence (PMID 29378851; Homo sapiens, HEK-293T cell): In this study, we further examined the potential of RIα phosphorylation to regulate physiologically relevant "desensitization" of PKAc activity. First, the serine 101 site of RIα was validated as a target of PKGIα phosphorylation both in vitro and in cells.These findings suggest that RIα phosphorylation may be a novel mechanism to circumvent the requirement of cAMP stimulus to activate type I PKA in cells.

FOXD2 (Forkhead box protein D2) increases the expression of [this protein] by transcriptional regulation.
  Evidence (PMID 12621056; Homo sapiens, JURKAT cell): Elevating the amounts of FOXD2 expression vector up to 12-fold relative to the RIα1b reporter construct demonstrated that maximal induction of the RIα1b promoter by FOXD2 was at least 5.8-fold

3',5'-cyclic AMP (small molecule) down-regulates the activity of [this protein] by chemical inhibition.
  Evidence (PMID 26687711; Homo sapiens): Inactive PKA exists as a holoenzyme, comprised of two regulatory (R) subunits and two catalytic subunits . In the presence of cAMP, the holoenzyme becomes active by binding two cAMP molecules cooperatively to each R subunit, resulting in a conformational change in the R subunits, thus releasing the two C subunits to phosphorylate downstream targets

PJA2 (E3 ubiquitin-protein ligase Praja-2) destabilizes [this protein] by polyubiquitination.
  Evidence (PMID 21423175; Homo sapiens, HEK-293 cell): Praja2 controls the stability of PKA regulatory subunits. Praja2 ubiquitylates RIIα/β subunits. Subunits

Regulated entity: PRKAR1A
Identifier: P10644
Protein name: cAMP-dependent protein kinase type I-alpha regulatory subunit